Possible Homo sapiens genes, matched automatically to the figure's text: ATR, ANTXR1, MMAB, SERPINA2, CHEK1, TNFAIP3, IGKV1-27

Caption: Posttranslational modifications involved in the activation of FANCD2. (A) The FA core complex consists of three modules plus a lesion recognition unit, FANCM. Recognition of a DNA ICL by the FANCM-FAAP24-MHF complex activates ATR checkpoint signaling. (B) ATR and its effector CHK1 phosphorylate components of the FA core complex and the FANCD2-FANCI complex to control their activities. (C) The FANCB-FANCL-FAAP100 module constitutes a minimal catalytic core to monoubiquitinate FANCD2. FANCI phosphorylation potentiates FANCD2 activation. (D) ‘SUMO spray’ of FANC proteins may ensure balanced protein dosage required for the functional integrity of the FA pathway during DNA repair. For instance, FANCA and FANCD2 undergo controlled degradation by the integrated SUMO-ubiquitin signaling.
Paper: Exploiting the Fanconi Anemia Pathway for Targeted Anti-Cancer Therapy. Ukhyun Jo, et al. Mol Cells. 2015 Aug 31;38(8):669-676. PMC4546938, F2
Pathway figure: Posttranslational modifications involved in the activation of FANCD2
